IL18R1: pathway-derived functional interactions
Reactome functional interaction network. Organism: Homo sapiens.

- IL18R1 acts on [activation, same reaction] STAT4.
- IL18R1 acts on [activation] MAPK8, MAPK9, NFKB1, RELA, STAT3.
- IL18R1 inhibits (-) [inhibition] TBK1.
- IL18R1 is functionally linked, without direction, to [activation, inhibition, same complex, shared input] IL18.
- IL18R1 is functionally linked, without direction, to [same complex, shared input] IL18RAP, SIGIRR.
- IL18R1 is functionally linked, without direction, to [same reaction] HLX, IL12A, IL12B, IL12RB1, IL12RB2, IL2, IL23A, IL23R, JAK2, TYK2.
- IL18R1 is inhibited by (-) [inhibition, same complex, shared input] IL37.
- IL18R1 is inhibited by (-) [inhibition] IL18BP.